azimilide
Homo sapiens, Comparative Toxicogenomics Database, MeSH C086123

Azimilide results in decreased activity of protein:
- KCNH2 (PMID 15821840)

Interactions in context:
- Acids inhibits the reaction [azimilide results in decreased activity of KCNH2 protein] (PMID 15821840)
- azimilide promotes the reaction [naringenin results in decreased activity of KCNH2 protein] (PMID 18057881)
- naringenin promotes the reaction [azimilide results in decreased activity of KCNH2 protein] (PMID 18057881)
- Potassium inhibits the reaction [azimilide results in decreased activity of KCNH2 protein] (PMID 16960444)

Effects on cell and tissue processes:
- azimilide affects regulation of membrane potential, in Heart (PMID 12490966)
